One subsystem of iEC1364_W, a genome-scale metabolic model of Escherichia coli W: 14 reactions and 22 genes.
The model file names no subsystems; reactions are grouped by the subsystem or pathway that their identifiers have in BiGG, VMH, KEGG or MetaCyc, so a group may be only a fragment of its pathway.

1. Fumarase, EC 4.2.1.2
   Fumarate + H2O <-> L-Malate  (cytosol)
   Genes: fumA or fumB or fumC

2. Malate dehydrogenase, EC 1.1.1.37, 1.1.1.299
   L-Malate + NAD+ <-> H+ + NADH + Oxaloacetate  (cytosol)
   Genes: mdh

3. Citrate synthase, EC 2.3.3.16, 2.3.3.1, 2.3.3.3
   Acetyl-CoA + H2O + Oxaloacetate -> Citrate + CoA + H+  (cytosol)
   Genes: gltA

4. Aconitase (half-reaction A, Citrate hydro-lyase), EC 4.2.1.3
   Citrate <-> Cis-Aconitate + H2O  (cytosol)
   Genes: acnB or acnA

5. Aconitase (half-reaction B, Isocitrate hydro-lyase), EC 4.2.1.3
   Cis-Aconitate + H2O <-> Isocitrate  (cytosol)
   Genes: acnB or acnA

6. Isocitrate dehydrogenase (NADP), EC 1.1.1.42
   Isocitrate + NADP+ <-> 2-Oxoglutarate + CO2 + NADPH  (cytosol)
   Genes: icd

7. 2-Oxogluterate dehydrogenase, EC 1.2.1.52, 2.3.1.61, 1.8.1.4, 1.2.4.2
   2-Oxoglutarate + CoA + NAD+ -> CO2 + NADH + Succinyl-CoA  (cytosol)
   Genes: lpd and sucA and sucB

8. Succinyl-CoA synthetase (ADP-forming), EC 6.2.1.5
   ATP + CoA + Succinate <-> ADP + Phosphate + Succinyl-CoA  (cytosol)
   Genes: sucC and sucD

9. Citrate lyase, EC 4.1.3.6
   Citrate -> Acetate + Oxaloacetate  (cytosol)
   Genes: (citF and citE and citD) and citX

10. Malate oxidase, EC 1.1.5.4
   L-Malate + O2 <-> Hydrogen peroxide + Oxaloacetate  (cytosol)

11. Malate dehydrogenase (ubiquinone 8 as acceptor)
   L-Malate + Ubiquinone-8 -> Oxaloacetate + Ubiquinol-8  (cytosol)
   Genes: mqo

12. Malate dehydrogenase (menaquinone 8 as acceptor)
   L-Malate + Menaquinone 8 -> Menaquinol 8 + Oxaloacetate  (cytosol)
   Genes: mqo

13. Fumarate reductase
   Fumarate + Menaquinol 8 -> Menaquinone 8 + Succinate  (cytosol)
   Genes: frdD and frdC and frdB and frdA

14. Fumarate reductase, EC 1.3.99.1
   2-Demethylmenaquinol 8 + Fumarate -> 2-Demethylmenaquinone 8 + Succinate  (cytosol)
   Genes: frdD and frdC and frdB and frdA

Genes: acnB, acnA, lpd, sucA, sucB, citF, citE, citD, citX, gltA, fumA, fumB, fumC, frdD, frdC, frdB, frdA, icd, mdh, mqo, sucC, sucD

Subsystem: Citric Acid Cycle